SO1703 regulon
Shewanella baltica OS155, RegPrecise 3

Biological process: Multidrug resistance
Regulator family: TetR
Regulator locus tag: Sbal_1521
Regulog: SO1703 - Shewanellaceae
Regulator type: Transcription factor
Regulation mode: repressor
Size: 4 genes in 1 operons
Method: comparative genomics reconstruction; positions are relative to the first gene's start codon

Regulated operons:
Operon SO1703-SO1705-SO1706-SO1707
  Site: TATTCATCAATAGATGAATT at -35 (score 6.6)
  SO1703 (Sbal_1521): Transcriptional regulator, TetR family
  SO1705 (Sbal_1522): hypothetical HlyD family secretion protein
  SO1706 (Sbal_1523): ABC-type multidrug transport system, ATPase component
  SO1707 (Sbal_1524): ABC transporter, permease protein, putative
